Reaction: N-Demethyl-desepoxymaytansinol + phosphate = carbamoyl phosphate + 20-O-Methyl-19-chloroproansamitocin
Mass and charge balanced.
Compounds:
- N-Demethyl-desepoxymaytansinol (MNXM12389; keggC:C20136), C27H35ClN2O7, charge 0, SMILES COC1=CC2=CC(=C1Cl)NC(=O)C[C@H](O)/C(C)=C/[C@H](C)[C@@H]1C[C@@](O)(NC(=O)O1)[C@H](OC)/C=C/C=C(\C)C2
- phosphate (MNXM9; chebi:43474), HO4P, charge -2, SMILES [H]OP(=O)([O-])[O-]
- carbamoyl phosphate (MNXM138; chebi:58228), CH2NO5P, charge -2, SMILES [H]N([H])C(=O)OP(=O)([O-])[O-]
- 20-O-Methyl-19-chloroproansamitocin (MNXM9900; keggC:C20135), C26H34ClNO6, charge 0, SMILES COC1=CC2=CC(=C1Cl)NC(=O)C[C@H](O)/C(C)=C/[C@H](C)[C@@H](O)CC(=O)[C@H](OC)/C=C/C=C(\C)C2

The same reaction in each source database:
- KEGG: 20-O-Methyl-19-chloroproansamitocin + Carbamoyl phosphate <=> N-Demethyl-desepoxymaytansinol + Orthophosphate
- MetaCyc: carbamoyl phosphate + 20-O-methyl-19-chloroproansamitocin => N-desmethyl-4,5-desepoxy-maytansinol + phosphate
- ModelSEED: Carbamoylphosphate + 20-O-Methyl-19-chloroproansamitocin = Phosphate + N-Demethyl-desepoxymaytansinol

Names: carbamoyl-phosphate:20-O-methyl-19-chloroproansamitocin carbamoyltransferase; R09853
EC numbers: 2.1.3; 2.1.3.-
Source identifiers: KEGG R09853, MetaCyc RXN-22936, ModelSEED rxn16694
MetaNetX MNXR113254
